Pathway figure: Biosynthetic pathways of echinocandin and fellutamide lipopeptides mentioned in this report
Paper: Acrophiarin (antibiotic S31794/F-1) from Penicillium arenicola shares biosynthetic features with both Aspergillus- and Leotiomycete-type echinocandins. Nan Lan, et al. Environ Microbiol. ;22(6):2292-2311. PMC7495884, F1

Caption: Biosynthetic pathways of echinocandin and fellutamide lipopeptides mentioned in this report. A. Acrophiarins. B. Fellutamides. The fellutamide pathway is redrawn from .
